Drug: Jumihaidokuto
KEGG drug D06982

Properties
  Component: Bupleurum root, Platycodon root, Cnidium rhizome, Poria sclerotium, Glycyrrhiza, Schizonepeta spike, (Aralia rhizome | Angelica pubescens root), Ginger, (Quercus cortex | Cherry bark), (Glehnia root | Saposhnikovia root)

Efficacy
  Anti-acne, Anti-inflammatory, Pus discharge, Antifungal

Classification
  Therapeutic category of drugs in Japan > 5  Crude drugs and Chinese medicine formulations > 52  Traditional Chinese medicines > 520  Traditional Chinese medicines > 5200  Traditional Chinese medicines
  Classification of Japanese OTC drugs > Kampo preparations > 78 Kampo formulas (210 formulas)
  Risk category of Japanese OTC drugs > Second-class OTC drugs > TCM formulas > Jumihaidokuto
  Traditional Chinese Medicine in Japan > Formulas > Formulas for pus discharge > Formulas for pus discharge

Comment
  Therapeutic category: 5200
  Product: D06982<JP>

Cross-references
  PubChem: 51091324
  » Japanese version   » Back
